Organism: Janthinobacterium sp. (strain Marseille) (Minibacterium massiliensis)

Member: D-alanine--D-alanine ligase, gene ddl (mma_3013), UniProt A6T2F6, EC 6.3.2.4
  2 D-alanine + ATP = D-alanyl-D-alanine + ADP + phosphate + H(+) [RHEA:11224]
  Cofactors: Mg(2+), Mn(2+)
  Location: Cytoplasm
  Function: Cell wall formation.
  Evidence for the pathway: by sequence model
Member: Phospho-N-acetylmuramoyl-pentapeptide-transferase, gene mraY (mma_3018), UniProt A6T2G1, EC 2.7.8.13
  UDP-N-acetyl-alpha-D-muramoyl-L-alanyl-gamma-D-glutamyl-meso-2,6-diaminopimeloyl-D-alanyl-D-alanine + di-trans,octa-cis-undecaprenyl phosphate = di-trans,octa-cis-undecaprenyl diphospho-N-acetyl-alpha-D-muramoyl-L-alanyl-D-glutamyl-meso-2,6-diaminopimeloyl-D-alanyl-D-alanine + UMP [RHEA:28386]
  Cofactors: Mg(2+)
  Location: Cell inner membrane; Multi-pass membrane protein
  Function: Catalyzes the initial step of the lipid cycle reactions in the biosynthesis of the cell wall peptidoglycan: transfers peptidoglycan precursor phospho-MurNAc-pentapeptide from UDP-MurNAc-pentapeptide onto the lipid carrier undecaprenyl phosphate, yielding undecaprenyl-pyrophosphoryl-MurNAc-pentapeptide, known as lipid I.
  Evidence for the pathway: by sequence model
Member: Biosynthetic peptidoglycan transglycosylase, gene mtgA (mma_2961), UniProt A6T2A4, EC 2.4.99.28
  [GlcNAc-(1->4)-Mur2Ac(oyl-L-Ala-gamma-D-Glu-L-Lys-D-Ala-D-Ala)](n)-di-trans,octa-cis-undecaprenyl diphosphate + beta-D-GlcNAc-(1->4)-Mur2Ac(oyl-L-Ala-gamma-D-Glu-L-Lys-D-Ala-D-Ala)-di-trans,octa-cis-undecaprenyl diphosphate = [GlcNAc-(1->4)-Mur2Ac(oyl-L-Ala-gamma-D-Glu-L-Lys-D-Ala-D-Ala)](n+1)-di-trans,octa-cis-undecaprenyl diphosphate + di-trans,octa-cis-undecaprenyl diphosphate + H(+) [RHEA:23708]
  Location: Cell inner membrane; Single-pass membrane protein
  Evidence for the pathway: by sequence model
Member: UDP-N-acetylglucosamine 1-carboxyvinyltransferase, gene murA (mma_3290), UniProt A6T383, EC 2.5.1.7
  phosphoenolpyruvate + UDP-N-acetyl-alpha-D-glucosamine = UDP-N-acetyl-3-O-(1-carboxyvinyl)-alpha-D-glucosamine + phosphate [RHEA:18681]
  Location: Cytoplasm
  Function: Cell wall formation. Adds enolpyruvyl to UDP-N-acetylglucosamine.
  Evidence for the pathway: by sequence model
Member: UDP-N-acetylmuramate--L-alanine ligase, gene murC (mma_3014), UniProt A6T2F7, EC 6.3.2.8
  UDP-N-acetyl-alpha-D-muramate + L-alanine + ATP = UDP-N-acetyl-alpha-D-muramoyl-L-alanine + ADP + phosphate + H(+) [RHEA:23372]
  Location: Cytoplasm
  Function: Cell wall formation.
  Evidence for the pathway: by sequence model
Member: UDP-N-acetylmuramoyl-L-alanyl-D-glutamate--2,6-diaminopimelate ligase, gene murE (mma_3020), UniProt A6T2G3, EC 6.3.2.13
  UDP-N-acetyl-alpha-D-muramoyl-L-alanyl-D-glutamate + meso-2,6-diaminopimelate + ATP = UDP-N-acetyl-alpha-D-muramoyl-L-alanyl-gamma-D-glutamyl-meso-2,6-diaminopimelate + ADP + phosphate + H(+) [RHEA:23676]
  Cofactors: Mg(2+)
  Location: Cytoplasm
  Evidence for the pathway: by sequence model
Member: UDP-N-acetylglucosamine--N-acetylmuramyl-(pentapeptide) pyrophosphoryl-undecaprenol N-acetylglucosamine transferase, gene murG (mma_3015), UniProt A6T2F8, EC 2.4.1.227
  di-trans,octa-cis-undecaprenyl diphospho-N-acetyl-alpha-D-muramoyl-L-alanyl-D-glutamyl-meso-2,6-diaminopimeloyl-D-alanyl-D-alanine + UDP-N-acetyl-alpha-D-glucosamine = di-trans,octa-cis-undecaprenyl diphospho-[N-acetyl-alpha-D-glucosaminyl-(1->4)]-N-acetyl-alpha-D-muramoyl-L-alanyl-D-glutamyl-meso-2,6-diaminopimeloyl-D-alanyl-D-alanine + UDP + H(+) [RHEA:31227]
  Location: Cell inner membrane; Peripheral membrane protein; Cytoplasmic side
  Function: Cell wall formation. Catalyzes the transfer of a GlcNAc subunit on undecaprenyl-pyrophosphoryl-MurNAc-pentapeptide (lipid intermediate I) to form undecaprenyl-pyrophosphoryl-MurNAc-(pentapeptide)GlcNAc (lipid intermediate II).
  Evidence for the pathway: by sequence model

Pathway: peptidoglycan biosynthesis (cell wall biogenesis) in Janthinobacterium sp. (strain Marseille) (Minibacterium massiliensis).
